Caption: miRNA–gene regulatory interaction network involving miRNAs and genes dysregulated in DLPFCAssociations with schizophrenia, neuritogenesis, and/or ensheathment of axons are indicated. Dysregulated miRNAs (miR***) and genes validated by qPCR are highlighted in red label or bold font. Red arrows indicate gene–miRNA interactions that have been experimentally observed according to Ingenuity Knowledge Base or luciferase reporter gene assays conducted in this study. The image is produced using the pathway designer tool in IPA.
Paper: Schizophrenia-associated MicroRNA–Gene Interactions in the Dorsolateral Prefrontal Cortex. Danielle M. Santarelli, et al. Genomics Proteomics Bioinformatics. 2019 Dec;17(6):623-634. PMC7212302, Figure 3
Pathway figure: miRNA–gene regulatory interaction network involving miRNAs and genes dysregulated in DLPFCAssociations with schizophrenia, neuritogenesis, and/or ensheathment of axons are indicated
